Glycan: (Gal)1 (GlcNAc)1
KEGG glycan G09544

Properties
- Mass: 383.4
- Composition: (Gal)1 (GlcNAc)1

Cross-references
- CCSD
- :
- 44448
